a 7-(3-amino-2,5-dihydroxyphenyl)-7-hydroxy-2,6-dimethyl-3,5-dioxoheptanoyl-[naphthomycin PKS] (cpd48962) in ModelSEED biochemistry

formula C29H43N4O14PR2S, charge 0; SMILES *[NH2+][C@@H](COP(=O)([O-])OCC(C)(C)[C@@H](O)C(=O)NCCC(=O)NCCSC(=O)C(C)C(=O)CC(=O)C(C)C(O)c1cc(O)cc(N)c1O)C(*)=O

MetaCyc Tetraketide-OH-Naphthomycin-PKS

Formed in:
- NADPH + O2 + H+ + a tetraketide-[naphthomycin PKS] <=> H2O + NADP + a 7-(3-amino-2,5-dihydroxyphenyl)-7-hydroxy-2,6-dimethyl-3,5-dioxoheptanoyl-[naphthomycin PKS] (rxn58108)
Consumed in:
- Acceptor + a 7-(3-amino-2,5-dihydroxyphenyl)-7-hydroxy-2,6-dimethyl-3,5-dioxoheptanoyl-[naphthomycin PKS] <=> Donor-H2 + a 7-(5-amino-3,6-dioxocyclohexa-1,4-dien-1-yl)-7-hydroxy-2,6-dimethyl-3,5-dioxoheptanoyl-[naphthomycin PKS] (rxn57827)